Pathway figure: Apoptotic extracellular vesicles (ApoEVs) mediate immunomodulation in bone healing niche
Paper: Apoptotic extracellular vesicles act as master regulators of the bone healing niche. Yadong Guo, et al. J Nanobiotechnology. 2026;24(NA). PMC13200413, F3

Caption: Apoptotic extracellular vesicles (ApoEVs) mediate immunomodulation in bone healing niche. (A) BMSC-derived ApoEVs (BMSC-ApoEVs) mitigate inflammation by downregulating COX2 and the pro-inflammatory cytokines TNF-α and IL-6, while upregulating the anti-inflammatory cytokine IL-10 in macrophages. This immunomodulation is driven by the activation of the AMPK/SIRT1/NF-κB signaling pathway. The subsequent inhibition of TNF-α release suppresses pro-inflammatory macrophage polarization, ultimately attenuating osteoclastogenesis and bone resorption. Created with Figdraw.com under academic license. (B) A targeted nanoparticle system (TDNs) for site-specific immunomodulation. The TDNs, featuring a mesoporous silica core loaded with MCP-1 and a FasL corona, recruit T cells and induce their apoptosis. The resulting T cell-derived ApoEVs (T cell-ApoEVs) rebalance the Treg/Th17 axis by suppressing the secretion of pro-inflammatory cytokines from Th17 cells and promoting the production of anti-inflammatory cytokines from Treg cells, thereby ameliorating osteoporosis in ovariectomized (OVX) mice. Reproduced with permission [129] (C) Mechanistic insight into T cell-ApoEV function: Surface-enriched CD39 and CD73 on T cell-ApoEVs catalyze the hydrolysis of extracellular ATP to adenosine. Adenosine then activates the A2BR receptor and the downstream PKA signaling pathway, which concurrently enhances osteogenic differentiation and inhibits the secretion of inflammatory cytokines. Reproduced with permission [130]
